(2S)-methylsuccinyl-CoA dehydrogenase
Rhea reaction RHEA:45028

Enzyme classification: EC 1.3.8.12, (2S)-methylsuccinyl-CoA dehydrogenase
Equation: (2S)-methylsuccinyl-CoA + oxidized [electron-transfer flavoprotein] + H(+) = 2-methylfumaryl-CoA + reduced [electron-transfer flavoprotein]
Left side:
- (2S)-methylsuccinyl-CoA [(2S)-methylsuccinyl-CoA(5−)]: CHEBI:84866; formula C26H37N7O19P3S, charge -5; SMILES C[C@@H](CC(=O)[O-])C(=O)SCCNC(=O)CCNC(=O)[C@H](O)C(C)(C)COP(=O)([O-])OP(=O)([O-])OC[C@H]1O[C@@H](n2cnc3c(N)ncnc32)[C@H](O)[C@@H]1OP(=O)([O-])[O-]
- oxidized [electron-transfer flavoprotein]: GENERIC:10685; reactive part FAD (CHEBI:57692)
- H(+) [hydron]: CHEBI:15378; formula H, charge 1; SMILES [H+]
Right side:
- 2-methylfumaryl-CoA [mesaconyl-CoA(5−)]: CHEBI:75635; formula C26H35N7O19P3S, charge -5; SMILES C/C(=C\C(=O)[O-])C(=O)SCCNC(=O)CCNC(=O)[C@H](O)C(C)(C)COP(=O)([O-])OP(=O)([O-])OC[C@H]1O[C@@H](n2cnc3c(N)ncnc32)[C@H](O)[C@@H]1OP(=O)([O-])[O-]
- reduced [electron-transfer flavoprotein]: GENERIC:10686; reactive part FADH2 (CHEBI:58307)
Reaction SMILES (left to right): C[C@@H](CC(=O)[O-])C(=O)SCCNC(=O)CCNC(=O)[C@H](O)C(C)(C)COP(=O)([O-])OP(=O)([O-])OC[C@H]1O[C@@H](N2C=NC3=C2N=CN=C3N)[C@H](O)[C@@H]1OP(=O)([O-])[O-].CC1=CC2=C(C=C1C)N(C[C@H](O)[C@H](O)[C@H](O)COP(=O)([O-])OP(=O)([O-])OC[C@H]1O[C@@H](N3C=NC4=C3N=CN=C4N)[C@H](O)[C@@H]1O)C1=NC(=O)[N-]C(=O)C1=N2.[H+]>>C/C(=C\C(=O)[O-])C(=O)SCCNC(=O)CCNC(=O)[C@H](O)C(C)(C)COP(=O)([O-])OP(=O)([O-])OC[C@H]1O[C@@H](N2C=NC3=C2N=CN=C3N)[C@H](O)[C@@H]1OP(=O)([O-])[O-].CC1=CC2=C(C=C1C)N(C[C@H](O)[C@H](O)[C@H](O)COP(=O)([O-])OP(=O)([O-])OC[C@H]1O[C@@H](N3C=NC4=C3N=CN=C4N)[C@H](O)[C@@H]1O)C1=C(N2)C(=O)NC(=O)N1
Status: approved, chemically balanced.
Cross-references: MetaCyc RXN-8959; KEGG R09293

Enzymes curated in Swiss-Prot (1 proteins, 1 organisms):
- Cereibacter sphaeroides (Rhodobacter sphaeroides): mcd, (2S)-methylsuccinyl-CoA dehydrogenase (D3JV03; experimental; PMID:19703103)

Literature: PMID:19703103, PMID:29275330
